Methylene Blue
Ovis aries, Comparative Toxicogenomics Database, MeSH D008751

Effects on cell and tissue processes:
- Methylene Blue inhibits the reaction [[sodium bisulfide results in increased abundance of Hydrogen Sulfide] which results in decreased heart contraction], in Heart (PMID 30590764)
